ROM1 (SGD:S000003302)
GO-CAM causal activity model. Organism: Saccharomyces cerevisiae S288C.

Annotated activities:
- ROM1 has guanyl-nucleotide exchange factor activity [genetic interaction: PMID 8641285]
- ROM1 acts in small GTPase-mediated signal transduction [genetic interaction: PMID 8641285]
Other statements:
- ROM1 (located in cytoplasm) [direct assay: PMID 22065638]